1,8-diaminonaphthalene
Mus musculus, Comparative Toxicogenomics Database, MeSH C508862

Interactions in context:
- 1,8-diaminonaphthalene binds to and results in increased activity of AHR protein (PMID 11790108)
